MNXR204588: reaction in the MetaNetX namespace

Reaction: 3-(2,3-dihydroxyphenyl)propanoate (MNXM826) [side 1] = 3-(2,3-dihydroxyphenyl)propanoate (MNXM826) [side 2]
Mass and charge balanced. Transport between compartments.
Compounds:
- 3-(2,3-dihydroxyphenyl)propanoate (MNXM826; chebi:46951), C9H9O4, charge -1, SMILES O=C([O-])CCC1=C(O)C(O)=CC=C1

The same reaction in each source database:
- VMH DHPPPNtex: 3-(2,3-Dihydroxyphenyl)propanoate [extracellular] => 3-(2,3-Dihydroxyphenyl)propanoate [periplasm]
